TRIM26: pathway-derived functional interactions
Reactome functional interaction network. Organism: Homo sapiens.

- TRIM26 is acted on by [expression control] CEBPA, CEBPB, NFIC.